Organism: Escherichia coli O81 (strain ED1a)

Member: 8-amino-7-oxononanoate synthase, gene bioF (ECED1_0740), UniProt B7MQM9, EC 2.3.1.47
  6-carboxyhexanoyl-[ACP] + L-alanine + H(+) = (8S)-8-amino-7-oxononanoate + holo-[ACP] + CO2 [RHEA:42288]
  Cofactors: pyridoxal 5'-phosphate
  Evidence for the pathway: by sequence model
Member: Pimeloyl-[acyl-carrier protein] methyl ester esterase, gene bioH (ECED1_4072), UniProt B7N145, EC 3.1.1.85
  6-carboxyhexanoyl-[ACP] methyl ester + H2O = 6-carboxyhexanoyl-[ACP] + methanol + H(+) [RHEA:42700]
  Location: Cytoplasm
  Evidence for the pathway: by sequence model

Sub-pathway: biotin from 7,8-diaminononanoate
Step 2 of 2: Biotin synthase, gene bioB (ECED1_0739), UniProt B7MQM8, EC 2.8.1.6
  (4R,5S)-dethiobiotin + (sulfur carrier)-SH + 2 reduced [2Fe-2S]-[ferredoxin] + 2 S-adenosyl-L-methionine = (sulfur carrier)-H + biotin + 2 5'-deoxyadenosine + 2 L-methionine + 2 oxidized [2Fe-2S]-[ferredoxin] [RHEA:22060]
  Cofactors: [4Fe-4S] cluster, [2Fe-2S] cluster
  Function: Catalyzes the conversion of dethiobiotin (DTB) to biotin by the insertion of a sulfur atom into dethiobiotin via a radical-based mechanism.
  Evidence for the pathway: by sequence model

Pathway: biotin biosynthesis (cofactor biosynthesis) in Escherichia coli O81 (strain ED1a).
